ASB6: innate immunity interactions
Curated in InnateDB. Organism: Homo sapiens.

ASB6 interacts with CUL5 (physical association). anti tag coimmunoprecipitation, PMID 16325183; affinity chromatography technology, PMID 16325183; affinity chromatography technology, PMID 21145461; anti tag coimmunoprecipitation, epithelial cell, embryonic kidney cell line, PMID 21145461; affinity chromatography technology, PMID 24337577
ASB6 interacts with ELAVL1 (physical association; ASB6 rna). anti bait coimmunoprecipitation, epithelial cell, cervical cancer cell line, PMID 19322201